Pathway figure: Luteolin Alleviates AflatoxinB1-Induced Apoptosis and Oxidative Stress in the Liver of Mice through Activation of Nrf2 Signaling Pathway
Paper: Luteolin Alleviates AflatoxinB1-Induced Apoptosis and Oxidative Stress in the Liver of Mice through Activation of Nrf2 Signaling Pathway. Shahid Ali Rajput, et al. Antioxidants (Basel). 2021 Aug;10(8):1268. PMC8389199, F8
Text mining of the figure suggests these Homo sapiens genes: BAX, NQO1, GCLC, KEAP1

Caption: Schematic diagram representing hepatoprotective mechanism of luteolin against AFB1-induced apoptosis and oxidative stress via the activation of Nrf2 signaling pathway in the liver of mice.
